CellML model, repository biosimulations/biosimulations-physiome: Guyton Model: Autonomics

Publication: PMID 4334846

This CellML model has not been validated. The equations in this file may contain errors and the output from the model may not conform to the results from the MODSIM program. Due to the differences between procedural code (in this case C-code) and declarative languages (CellML), some aspects of the original model were not able to be encapsulated by the CellML model (such as the damping of variables). Work is underway to fix these omissions and validate the CellML model. We also anticipate that many of these problems will be fixed when the CellML 1.0 models are combined in a CellML 1.1 format.
Arthur Guyton (1919-2003) was an American physiologist who became famous for his 1950s experiments in which he studied the physiology of cardiac output and its relationship with the peripheral circulation. The results of these experiments challenged the conventional wisdom that it was the heart itself that controlled cardiac output. Instead Guyton demonstrated that it was the need of the body tissues for oxygen which was the real regulator of cardiac output. The "Guyton Curves" describe the relationship between right atrial pressures and cardiac output, and they form a foundation for understanding the physiology of circulation.
The Guyton model of fluid, electrolyte, and circulatory regulation is an extensive mathematical model of human circulatory physiology, capable of simulating a variety of experimental conditions, and contains a number of linked subsystems relating to circulation and its neuroendocrine control.
This is a CellML translation of the Guyton model of the regulation of the circulatory system. The complete model consists of separate modules each of which characterise a separate physiological subsystems. The Circulation Dynamics is the primary system, to which other modules/blocks are connected. The other modules characterise the dynamics of the kidney, electrolytes and cell water, thirst and drinking, hormone regulation, autonomic regulation, cardiovascular system etc, and these feedback on the central circulation model. The CellML code in these modules is based on the C code from the programme C-MODSIM created by Dr Jean-Pierre Montani.
This particular CellML model describes the autonomic control of the circulation, which primarily operates through the sympathetic system, though also to a slight extent through parasympathetic signals to the heart. These have been lumped together, and there are basically three separate feedback mechanisms in this computational block. These are: (1) feedback from the baroreceptor control system; (2) feedback from the peripheral chemoreceptors in the carotid and aortic bodies,; and (3) feedback control of the circulatory system caused by central nervous system ischemia, that is, ischemia of the vasomotor center of the brainstem. Several other inputs that affect the autonomic nervous system are also included. These are: activation of the autonomic nervous system during exercise; baroreceptor feedback effects from pulmonary artery pressure (PPA), left atrial pressure (PLA), and an effect of low blood PO2 (PO2ART).
There are several publications referring to the Guyton model. One of these papers is cited below:
Circulation: Overall Regulation, A.C. Guyton, T.G. Coleman, and H.J. Granger, 1972, Annual Review of Physiology , 34, 13-44. PubMed ID: 4334846

Component autonomics
  values: PA = 103.525 mmHg, PO2ART = 97.0439 mmHg, PLA = 2 mmHg, PRA = 0.00852183 mmHg, PPA = 15.6376 mmHg
Component pressure_driving_autonomic_receptors
  PA1 = {CRRFLX if CRRFLX > 1e-07; otherwise PA - EXE}
Component chemoreceptors_effect_of_PA
  AUC = {0.005 * (80 - PA1) * AUC1 if PA1 < 80 and PA1 >= 40; 0.2 * AUC1 if PA1 < 40; otherwise 0}
Component chemoreceptors_effect_of_art_PO2
  AUC2 = {O2CHMO * (80 - PO2ART) if PO2ART < 80 and PO2ART >= 40; O2CHMO * 40 if PO2ART < 40; otherwise 0}
  AUC3 = AUC + AUC2
Component arterial_baroreceptor_reflex
  values: AU4 = -0.060024, AU6 = 1.00132
  AUB = {0.016667 * (160 - PA1) if PA1 < 160 and PA1 >= 80; 1.3336 if PA1 < 80; otherwise 0}
  A1B = (AUB - 1) * AUX + 1
  AU6A = A1B - AU4
  d(AU6)/dtime = (AU6A - AU6) / BAROTC
  AU6C = AU6
Component CNS_ischemic_reflex
  AUN = {0.04 * (40 - PA1) * AUN1 if PA1 < 40; otherwise 0}
Component autonomic_response_to_vasculature_pressure
  AULP = (15 / (PLA + PRA + PPA) - 1) * AULPM + 1
Component autonomic_response_to_exercise
  AUEX = EXC^EXCXP
Component total_autonomic_stimulation
  AUTTL1 = (AUEX * AULP * (AUC3 + AU6C + AUN) - 1) * EXCML + 1
  AUTTL = {0 if AUTTL1 < 0; otherwise AUTTL1}
Component actual_autonomic_stimulation
  values: AU1 = 1.00007
  DAU = (AUTTL - AU1) / AUDMP
  d(AU1)/dtime = DAU
  AUT = AUMAX - (AUMAX - 1) / exp(AUSLP * (AU1 - 1))
  AU = {AUMIN if AUT < AUMIN; otherwise AUT}
Component autonomic_drive_on_target_organs_and_tissues
  VVR = VV9 - AU * AUL + AUL
  AUO = AU - 1
  AUH = AUO * AUV + 1
  AUR = AUO * AUS + 1
  AOM = AUO * O2A + 1
  AUM = (AUO * AUM1 + 1)^AUM2
  AVE = AUO * AUY + 1
Component parameter_values
  values: VV9 = 2.51 litre, AUL = 1.5 litre, AULPM = 0, AUY = 0, AUV = 0.55, AUS = 1, O2A = 0.1, AUM1 = 3, AUM2 = 1, AUDMP = 0.3 minute, AUMAX = 5, AUMIN = 0.4, AUSLP = 1.5, EXC = 1, EXCML = 0.01, EXCXP = 1, AUN1 = 0.5, MDMP = 0, BAROTC = 0.16 minute, AUK = 0.004 per minute, AUX = 1, O2CHMO = 0.01 per mmHg, AUC1 = 0.3, CRRFLX = 0 mmHg, EXE = 0 mmHg